Ligand: setanaxib
Type: synthetic organic

Targets:
- cytochrome b-245 beta chain [CYBB] (inhibitor, inhibition; pKi 5.8; human; PMID 22806357)
- NADPH oxidase 1 [NOX1] (inhibitor, inhibition, selective; pKi 6.8; human; PMID 22806357)
- NADPH oxidase 4 [NOX4] (inhibitor, inhibition, selective; pKi 7.0; human; PMID 22806357)
- NADPH oxidase 5 [NOX5] (inhibitor, inhibition; pKi 6.4; human; PMID 22806357)